EC 3.5.2.6: beta-lactamase (BRENDA) (part 2 of 44)
Reaction: A beta-lactam + H2O = a substituted beta-amino acid

Protein (continued):
- IMP-1 producing strain 48-12346A; Pseudomonas putida [Picao 2008]
- IMP-1 producing strain SM319; Serratia marcescens [Picao 2008]
- IMP-1 producing strains A3035, A4861, A3880, A68, A4764, A4468, A129046, A695 and A696, and SIM-1 producing strain YMC 03/9/T104; Acinetobacter sp. [Picao 2008]
- IMP-1 producing strains KPN1 and KPN2; Klebsiella pneumoniae [Picao 2008]
- MSC15369, IMP-1 is PCR amplified from plasmid DNA prepared from a carbapenems-resistant Pseudomonas aeruginosa MSC15369. The PCR product is cloned into pTrcHis2 TOPO vector (Invitrogen, Carlsbad, CA) and expressed in Escherichia coli DH5a after induction with 0.5 mM isopropyl-beta-D-(-)-thiogalactopyranoside for 3 h at room temperature; Pseudomonas aeruginosa [Hiraiwa 2009]
- P99; Enterobacter cloacae, Enterobacter cloacae P99 [Pelto 2008, Fenollar-Ferrer 2008]
- VIM-1 producing strains 75-10344, ECL3 and ECL4, and IMP-1 producing strain 199; Enterobacter cloacae [Picao 2008]
- W3310; Escherichia coli [Ambler 1978]
- a clinical strain isolated from a patient with a urinary tract infection in Spain, gene blaFOX-4; Escherichia coli [Papp-Wallace 2014]
- an isolate from Turkey co-expressing extended-spectrum beta-lactamase PER-1 and metallo-beta-lactamase VIM-2, strain YUS, genes blaPER-1 and blaVIM-2; Pseudomonas aeruginosa [Yakupogullari 2008]
- basonym Alcaligenes eutrophus; Cupriavidus necator [Sebo 1987]
- biovar 1B; Yersinia enterocolitica [Bent 2010]
- bv. sobria; Aeromonas veronii [Simm 2005]
- class A enzyme Bla1; Bacillus anthracis [Zhang 2004, Huang 2003]
- class A enzyme SHV-1; Klebsiella pneumoniae [Pagan-Rodriguez 2004]
- class A enzyme SME-1; Serratia marcescens [Zhang 2004]
- class A enzyme TEM-1; Escherichia coli [Huang 2003]
- class B enzyme BlaB, subclass B1; Elizabethkingia meningoseptica [Garcia-Saez 2003]
- class C beta-lactamase; Enterobacter cloacae, Enterobacter cloacae P99 [Curley 2000]
- class C enzyme P99; Enterobacter cloacae [Huang 2003]
- class D enzyme OXA-1; Escherichia coli [Sun 2003]
- clinical human isolates from Japan; Pseudomonas aeruginosa [Tsuchimochi 2008]
- clinical human isolates from Rouen, France; Pseudomonas aeruginosa [David 2008]
- clinical human isolates of imipenem-resistant strains, genes blaIMP-1, blaVIM and blaVIM-2; Pseudomonas aeruginosa [Cheng 2008]
- clinical isolates from human patients, gene bla-VIM in MBl variant VIM-2; Pseudomonas aeruginosa [Pena 2008]
- contains the wild-type blaTEM-1 gene, expressed in Escherichia coli; plasmid pBG66 [Brown 2009]
- diverse strains and genes, overview; Pseudomonas aeruginosa [Dubois 2008]
- enzyme L1; Stenotrophomonas maltophilia [Denny 2002]
- gene SMB-1; Serratia marcescens [Wachino 2012]
- gene blaC, chromosomally encoded; Mycobacterium tuberculosis [Xu 2012]
- gene blaIMP; Pseudomonas aeruginosa [Miyajima 2008]
- gene blaVIM; Pseudomonas aeruginosa [Bedenic 2008]
- genes blaVIM and blaIMP; Pseudomonas aeruginosa [Samuelsen 2008a]
- isolated from activated sludge in a penicillin G production wastewater treatment system; Acidovorax sp. MR-S7 [Kusada 2017]
- isolated from faeces (cloacal swabs) of healthy ducks; Escherichia coli, Klebsiella pneumoniae, Salmonella sp. [Banerjee 2019]
- isolates from Colombian hospitals; Escherichia coli, Klebsiella pneumoniae [Villegas 2004]
- isolates from Korean human individuals, genes blaOXA-10, blaVIM-2, blaPSE-I, blaOXA-4, blaOXA-17, blaOXA-30; Pseudomonas aeruginosa [Kim 2008]
- isolates from cystic fibrosis patients from Portugal; Pseudomonas aeruginosa [Cardoso 2008]
- multidrug resistant extended-spectrum beta-lactamase-producing Escherichia coli among uropathogens of pediatrics in north of Iran; Escherichia coli [Rezai 2015]
- no extended-spectrum beta-lactamase; no activity in Enterobacter agglomerans, no activity in Enterobacter asburiae, no activity in Enterobacter cloacae, no activity in Enterobacter gergoviae, no activity in Enterobacter sakazakii [Ho 2005]
- pathogenic bacteria; Bacteria [Kim 2009]
- plasmid encoded enzyme; Escherichia coli [Alba 2005]
- plasmid-encoded, pBC1e, beta-lactamase ACT-1; plasmid-encoded, pBC2e, beta-lactamase MIR-1; plasmid-encoded, pBC3e, beta-lactamase CMY-1; plasmid-encoded, pBC4e, beta-lactamase CMY-2; Escherichia coli [Bauvois 2005]
- previously known as Levinea malonatica; Citrobacter koseri CK4 [Petrella 2006]
- producing blaKPC-2; pBR322 based IG-lambda expression vector [Hanes 2009]
- serovar Typhimurium, transferable plasmid blaPER-2 in a ceftibuten-resistant strain; Salmonella enterica [Ruggiero 2014]
- stain NOR-1; Enterobacter cloacae, Enterobacter cloacae NOR-1 [Mariotte-Boyer 1996]
- strain 254G9, strain 4952, strain 192c3, strain 2662, strain 3701, strain 3806 and strain 02C9; Enterobacter hormaechei [Ho 2005]
- strain ATCC 27853, IMP-1 producing strains 131, 144, 137, 98, 128, 130, 143, 145, 183, PSA320, IMP-13 producing strain 86-10079, IMP-16 producing strain 101-4704, IMP-18 producing strains 3486 and 3489, GIM-1 producing strain 73-5671, VIM-1 producing strain 179, VIM-2 producing strain 225 and VIM-7 producing strain 07-406, SPM-1 producing strains 48-1997 A, 14, 44, 73, 75, 76, 83, 194, 196 and 197; Pseudomonas aeruginosa [Picao 2008]
- strain DH5alpha; Escherichia coli, Escherichia coli DH5-alpha [Lin 1998]
- strain antibioticus TΓΌ1718, beta-lactamase AME 1; Streptomyces antibioticus [Erne 1983]
- strains P15 and P23, 2 imipenem-resistant isolates, gene oxa40 coding on a plasmid; Pseudomonas aeruginosa [Sevillano 2008]
- strains P99 and GCI, class C enzymes; Enterobacter cloacae [Kumar 2004]
- strains PC11, 22260, V137, FAR8, FAR10; Staphylococcus aureus [Zygmunt 1992]
- the chloramphenicol acetyltransferase gene replaces the blaTEM-1 gene as the selectable marker, allowing plasmid maintenance using 0.0125 mg/ml chloramphenicol. The blaTEM-1 gene is then subcloned under control of the IPTG-inducible promoter and mutated. The resulting constructs harbor a 6-histidine tag that is N-terminal to the native TEM-1 signal peptide. Upon processing of the signal peptide during expression and maturation in Escherichia coli, the histidine tag is also removed; plasmid pQE32Chl17 [De Wals 2009]
- using the template blaSHV-1 gene in the phagemid vector pBC SK(-), degeneration of oligonucleotides at Ambler position 276 to make the full complement of amino acid substitutions. After PCR mutagenesis, electroporation of the resultant plasmids into Escherichia coli; synthetic construct [Drawz 2009]
- vector SK(+)-blaKPC-2; plasmid pBC [Papp-Wallace 2010]
- A0A024FRL9, A0A0F6N6D4, blaNDM-6 (H6WET3), bla(NDM-4) (H6WZS9), NDM-3 (I3VKD5), blaNDM-7 (J7I0S9), blaNDM-8 (M1VE66) (A0A024FRL9: gene blaNDM-12; A0A0F6N6D4: gene blaNDM-5; blaNDM-6 (H6WET3): gene blaNDM-6; bla(NDM-4) (H6WZS9): gene blaNDM-4; NDM-3 (I3VKD5): gene blaNDM-3; blaNDM-7 (J7I0S9): gene blaNDM-7; blaNDM-8 (M1VE66): gene blaNDM-8); Escherichia coli [Makena 2015]
- A0A0G2RKR9 (metagenome-derived family VIII carboxylesterase; A0A0G2RKR9: beta-lactamase domain, cf. EC 3.1.1.1; metagenome-derived family VIII carboxylesterase); uncultured bacterium [Cha 2016]
- A0A173MZL7; Klebsiella pneumoniae, Klebsiella pneumoniae NDM-7 [Kumar 2019]
- adc-8 (Q0VJU2); Acinetobacter baylyi [Beceiro 2007]
- ampC (A1EGT8); Klebsiella pneumoniae [Chen 2009]
- ampC (A3RIY0) (E384); Escherichia coli, Escherichia coli E384 [Wang 2008]
- ampC (A3RLA9), blaCMY-66 (H6UZZ2), blaCMY-68 (H6UZZ8), blaCMY-71 (I3QHT4), blaCMY-67 (I3QHT7), blaCMY-93 (X2EXH4) (ampC (A3RLA9): isolated from faecal samples of healthy humans of La Rioja region (Northern Spain), September to November 2010; blaCMY-66 (H6UZZ2): isolated from faecal samples of healthy humans of La Rioja region (Northern Spain), September to November 2010; blaCMY-68 (H6UZZ8): isolated from faecal samples of healthy humans of La Rioja region (Northern Spain), September to November 2010; blaCMY-71 (I3QHT4): isolated from faecal samples of healthy humans of La Rioja region (Northern Spain), September to November 2010; blaCMY-67 (I3QHT7): isolated from faecal samples of healthy humans of La Rioja region (Northern Spain), September to November 2010; blaCMY-93 (X2EXH4): isolated from faecal samples of healthy humans of La Rioja region (Northern Spain), September to November 2010); Citrobacter freundii [Porres-Osante 2015]
- ampC (B2BSN6) (produces only one beta-lactamase belonging to molecular class C); Aeromonas enteropelogenes [De Luca 2010]
- ampC (P00811); Escherichia coli [Mammeri 2009, Eidam 2010]
- ampC (P00811) (class C enzyme AmpC); Escherichia coli, Escherichia coli JM109 [Trehan 2001]
- ampC (P05364); Enterobacter cloacae, Enterobacter cloacae 908R [Michaux 2008, Pelto 2010, Adediran 2010]
- ampC (P05364) (P99); Enterobacter cloacae, Enterobacter cloacae P99 [Adediran 2008]
- ampC (P05364) (class C beta-lactamase); Enterobacter cloacae, Enterobacter cloacae P99 [Bell 2002]
- ampC (P85302); Pseudomonas fluorescens, Pseudomonas fluorescens TAE4 [Michaux 2008]
- ampC (Q20I87); Yersinia ruckeri [Mammeri 2006]
- ampC (Q5MJG5); Photobacterium phosphoreum [Lin 2005]
- ampC (Q6GVZ4); Laribacter hongkongensis [Lau 2005]
- ampC (Q6T3Q5); Aliivibrio fischeri [Weng 2004]
- ampC (Q704Y9); Morganella morganii subsp. morganii PP37 [Power 2006]
- ampC (Q704Y9), ampC (Q704Z0), ampC (Q705J0); Morganella morganii subsp. morganii [Power 2006]
- ampC (Q704Z0); Morganella morganii subsp. morganii PP29 [Power 2006]
- ampC (Q705J0); Morganella morganii subsp. morganii PP19 [Power 2006]
- ampC (Q76DI4); Escherichia coli, Escherichia coli HKY28 [Doi 2004]
- ampC (Q7WZ37) (clinical strain of genomic species 3); Acinetobacter pittii [Beceiro 2004]
- B1NLE9, blaL2 (Q9RBQ1) (B1NLE9: KJ; blaL2 (Q9RBQ1): KJ); Stenotrophomonas maltophilia, Stenotrophomonas maltophilia KJ [Hu 2008b]
- B3FIE3 (strain CIP69598, previously Alcaligenes xylosoxidans); Achromobacter xylosoxidans [Doi 2008]
- B5KLI1; Stenotrophomonas maltophilia [Hu 2009b]
- bcl1 (A8RR46); Alkalihalobacillus clausii, Alkalihalobacillus clausii NR [Girlich 2007]
- bla (P0A3M1); Klebsiella pneumoniae [Tan 2010]
- bla (P0AD64); Klebsiella pneumoniae [Hanes 2011]
- bla (P0AD64) (class A enzyme SHV-1); Klebsiella pneumoniae, Klebsiella pneumoniae 15571 [Kuzin 2001, Zhang 2004]
- bla (P28585); Escherichia coli [Perez-Llarena 2008]
- bla (P62593); Escherichia coli [Guntas 2012, Ke 2012]
- bla (P62593) (class A enzyme TEM-1); Escherichia coli [Zhang 2004]
- bla (P62593) (containing the TEM-1 beta-lactamase expression plasmid DNA); Escherichia coli [Wang 2009]
- bla (P62593), bla (Q47066); Escherichia coli [Lee 2016]
- bla (P94458); Bacillus licheniformis [Brown 2010]
- bla (Q47066); Escherichia coli [Shimamura 2009]
- bla (Q53BU0); Shewanella frigidimarina [Poirel 2005b]
- bla (Q53BU1); Shewanella livingstonensis [Poirel 2005b]
- bla (Q708V3), bla (Q708V4), cko-1 (Q8RNV0), blaMAL-1 (Q9AL74) (previously known as Levinea malonatica); Citrobacter koseri [Petrella 2006]
- bla (Q8KSA6); Escherichia coli [Munday 2004]
- bla (Q9F918); Klebsiella pneumoniae, Klebsiella pneumoniae MTCC 3384 [Kumar 2018]
- bla(BEL1) (Q3SAW3) (clinical isolate 51170); Pseudomonas aeruginosa [Poirel 2005a]
- bla(tem-1A) (Q6LBN9); Pseudomonas aeruginosa [Tan 2010]
- bla-imp13 (Q7WYA8); Pseudomonas aeruginosa [Santella 2011]
- bla-OXA-69 (Q5I2N2) (clinical isolate); Acinetobacter baumannii [Heritier 2005]
- blaA (Q01166) (precursor); Yersinia enterocolitica Y56 [de la Prieta 2006]
- blaA (Q01166) (strain IP97. In the bla gene from strain IP97 a deletion of 51 bp results in a completely inactive beta-lactamase. In the ampC gene from strain Y56 the A751G mutation is responsible for the inactivation of beta-lactamase; blaA (Q01166): precursor); Yersinia enterocolitica [de la Prieta 2006]
- blaA (Q0ZA00), blaB (Q1W755) (blaA (Q0ZA00): Bla-A, fragment; blaB (Q1W755): Bla-B, fragment); Yersinia frederiksenii, Yersinia frederiksenii C-115 [Mittal 2007]
- blaACT-12 (K0GEV1), blaACT-14 (K0GEV3), blaACT-15 (K0GG70), ampC (Q8KP20), blaACT-22 (X2EXI0), blaACT-19 (X2EXI1), blaACT-18 (X2EXI6) (blaACT-12 (K0GEV1): isolated from faecal samples of healthy humans of La Rioja region (Northern Spain), September to November 2010; blaACT-14 (K0GEV3): isolated from faecal samples of healthy humans of La Rioja region (Northern Spain), September to November 2010; blaACT-15 (K0GG70): isolated from faecal samples of healthy humans of La Rioja region (Northern Spain), September to November 2010; ampC (Q8KP20): isolated from faecal samples of healthy humans of La Rioja region (Northern Spain), September to November 2010; blaACT-22 (X2EXI0): isolated from faecal samples of healthy humans of La Rioja region (Northern Spain), September to November 2010; blaACT-19 (X2EXI1): isolated from faecal samples of healthy humans of La Rioja region (Northern Spain), September to November 2010; blaACT-18 (X2EXI6): isolated from faecal samples of healthy humans of La Rioja region (Northern Spain), September to November 2010); Enterobacter cloacae [Porres-Osante 2015]
- blaB (Q1W756), blaA (Q1W758) (blaB (Q1W756): Bla-B, fragment; blaA (Q1W758): Bla-A, fragment); Yersinia intermedia, Yersinia intermedia C-702 [Mittal 2007]
- blaB (Q45EY0), blaA (Q58G58) (blaB (Q45EY0): biovar 1A; blaB (Q45EY0): fragment; biovar 1A; blaA (Q58G58): biovar 1A); Yersinia enterocolitica [Sharma 2006]
- blaC (P9WKD3); Mycobacterium tuberculosis, Mycobacterium tuberculosis H37Rv, Mycobacterium tuberculosis ATCC 25618 [Tremblay 2010, White 2019]

References:
[Sebo 1987] Sebo, P.; Stastna, J. Identification of an inducible penicillinase of the lithoautotrophic hydrogen-oxidizing bacterium Alcaligenes eutrophus (1987), Folia Microbiol. (Praha), 32, 376-381.
[Erne 1983] Erne, A.M.; Zahner, H.; Werner, R.G. Isolation and characterisation of the potent broad spectrum beta-lactamase AME 1 from Streptomyces antibioticus ssp. antibioticus (1983), FEMS Microbiol. Lett., 16, 117-121.
[Ambler 1978] Ambler, R.P.; Scott, G.K. Partial amino acid sequence of penicillinase coded by Escherichia coli plasmid R6K (1978), Proc. Natl. Acad. Sci. USA, 75, 3732-3736.
[Lin 1998] Lin, S.; Thomas, M.; Shlaes, D.M.; Rudin, S.D.; Knox, J.R.; Anderson, V.; Bonomo, R.A. Kinetic analysis of an inhibitor-resistant variant of the OHIO-1 beta-lactamase, an SHV-family class A enzyme (1998), Biochem. J., 333, 395-400.
[Mariotte-Boyer 1996] Mariotte-Boyer, S.; Nicolas-Chanoine, M.H.; Labia, R. A kinetic study of NMC-A beta-lactamase, an Ambler class A carbapenemase also hydrolysing cephamycins (1996), FEMS Microbiol. Lett., 143, 29-33.
[Zygmunt 1992] Zygmunt, D.J.; Stratton, C.W.; Kernodle, D.S. Characterization of four beta-lactamases produced by Straphylococcus aureus (1992), Antimicrob. Agents Chemother., 36, 440-445.
[Kuzin 2001] Kuzin, A.P.; Nukaga, M.; Nukaga, Y.; Hujer, A.; Bonomo, R.A.; Knox, J.R. Inhibition of the SHV-1 beta-lactamase by sulfones: crystallographic observation of two reaction intermediates with tazobactam (2001), Biochemistry, 40, 1861-1866.
[Trehan 2001] Trehan, I.; Beadle, B.M.; Shoichet, B.K. Inhibition of AmpC beta-lactamase through a destabilizing interaction in the active site (2001), Biochemistry, 40, 7992-7999.
[Bell 2002] Bell, J.H.; Pratt, R.F. Mechanism of inhibition of the beta-lactamase of Enterobacter cloacae P99 by 1:1 complexes of vanadate with hydroxamic acids (2002), Biochemistry, 41, 4329-4338.
[Kumar 2004] Kumar, S.; Adediran, S.A.; Nukaga, M.; Pratt, R.F. Kinetics of turnover of cefotaxime by the Enterobacter cloacae P99 and GCl beta-lactamases: two free enzyme forms of the P99 beta-lactamase detected by a combination of pre- and post-steady state kinetics (2004), Biochemistry, 43, 2664-2672.
[Curley 2000] Curley, K.; Pratt, R.F. The oxyanion hole in serine beta-lactamase catalysis: interactions of thiono substrates with the active site (2000), Bioorg. Chem., 28, 338-356.
[Denny 2002] Denny, B.J.; Lambert, P.A.; West, P.W.J. The flavonoid galangin inhibits the L1 metallo-beta-lactamase from Stenotrophomonas maltophilia (2002), FEMS Microbiol. Lett., 208, 21-24.
[Garcia-Saez 2003] Garcia-Saez, I.; Hopkins, J.; Papamicael, C.; Franceschini, N.; Amicosante, G.; Rossolini, G.M.; Galleni, M.; Frere, J.M.; Dideberg, O. The 1.5-A structure of Chryseobacterium meningosepticum zinc beta-lactamase in complex with the inhibitor, D-captopril (2003), J. Biol. Chem., 278, 23868-23873.
[Pagan-Rodriguez 2004] Pagan-Rodriguez, D.; Zhou, X.; Simmons, R.; Bethel, C.R.; Hujer, A.M.; Helfand, M.S.; Jin, Z.; Guo, B.; Anderson, V.E.; Ng, L.M.; Bonomo, R.A. Tazobactam inactivation of SHV-1 and the inhibitor-resistant Ser130 -->Gly SHV-1 beta-lactamase: insights into the mechanism of inhibition (2004), J. Biol. Chem., 279, 19494-19501.
[Zhang 2004] Zhang, Z.; Palzkill, T. Dissecting the protein-protein interface between beta-lactamase inhibitory protein and class A beta-lactamases (2004), J. Biol. Chem., 279, 42860-42866.
[Huang 2003] Huang, W.; Beharry, Z.; Zhang, Z.; Palzkill, T. A broad-spectrum peptide inhibitor of beta-lactamase identified using phage display and peptide arrays (2003), Protein Eng., 16, 853-860.
[Sun 2003] Sun, T.; Nukaga, M.; Mayama, K.; Braswell, E.H.; Knox, J.R. Comparison of beta-lactamases of classes A and D: 1.5-A crystallographic structure of the class D OXA-1 oxacillinase (2003), Protein Sci., 12, 82-91.
[Beceiro 2004] Beceiro, A.; Dominguez, L.; Ribera, A.; Vila, J.; Molina, F.; Villanueva, R.; Eiros, J.M.; Bou, G. Molecular characterization of the gene encoding a new AmpC beta-lactamase in a clinical strain of acinetobacter genomic species 3 (2004), Antimicrob. Agents Chemother., 48, 1374-1378.
[Doi 2004] Doi, Y.; Wachino, J.; Ishiguro, M.; Kurokawa, H.; Yamane, K.; Shibata, N.; Shibayama, K.; Yokoyama, K.; Kato, H.; Yagi, T.; Arakawa, Y. Inhibitor-sensitive AmpC beta-lactamase variant produced by an Escherichia coli clinical isolate resistant to oxyiminocephalosporins and cephamycins (2004), Antimicrob. Agents Chemother., 48, 2652-2658.
[Munday 2004] Munday, C.J.; Boyd, D.A.; Brenwald, N.; Miller, M.; Andrews, J.M.; Wise, R.; Mulvey, M.R.; Hawkey, P.M. Molecular and kinetic comparison of the novel extended-spectrum beta-lactamases CTX-M-25 and CTX-M-26 (2004), Antimicrob. Agents Chemother., 48, 4829-4834.
[Lau 2005] Lau, S.K.; Ho, P.L.; Li, M.W.; Tsoi, H.W.; Yung, R.W.; Woo, P.C.; Yuen, K.Y. Cloning and characterization of a chromosomal class C beta-lactamase and its regulatory gene in Laribacter hongkongensis (2005), Antimicrob. Agents Chemother., 49, 1957-1964.
[Poirel 2005a] Poirel, L.; Brinas, L.; Verlinde, A.; Ide, L.; Nordmann, P. BEL-1, a novel clavulanic acid-inhibited extended-spectrum beta-lactamase, and the class 1 integron In120 in Pseudomonas aeruginosa (2005), Antimicrob. Agents Chemother., 49, 3743-3748.
[Heritier 2005] Heritier, C.; Poirel, L.; Fournier, P.E.; Claverie, J.M.; Raoult, D.; Nordmann, P. Characterization of the naturally occurring oxacillinase of Acinetobacter baumannii (2005), Antimicrob. Agents Chemother., 49, 4174-4179.
[Bauvois 2005] Bauvois, C.; Ibuka, A.S.; Celso, A.; Alba, J.; Ishii, Y.; Frere, J.M.; Galleni, M. Kinetic properties of four plasmid-mediated AmpC beta-lactamases (2005), Antimicrob. Agents Chemother., 49, 4240-4246.
[Alba 2005] Alba, J.; Ishii, Y.; Thomson, K.; Moland, E.S.; Yamaguchi, K. Kinetics study of KPC-3, a plasmid-encoded class A carbapenem-hydrolyzing beta-lactamase (2005), Antimicrob. Agents Chemother., 49, 4760-4762.
[Power 2006] Power, P.; Galleni, M.; Ayala, J.A.; Gutkind, G. Biochemical and molecular characterization of three new variants of AmpC beta-lactamases from Morganella morganii (2006), Antimicrob. Agents Chemother., 50, 962-967.
[Weng 2004] Weng, S.F.; Chao, Y.F.; Lin, J.W. Identification and characteristic analysis of the ampC gene encoding beta-lactamase from Vibrio fischeri (2004), Biochem. Biophys. Res. Commun., 314, 838-843.
[Lin 2005] Lin, J.W.; Weng, S.F.; Chao, Y.F.; Chung, Y.T. Characteristic analysis of the ampC gene encoding beta-lactamase from Photobacterium phosphoreum (2005), Biochem. Biophys. Res. Commun., 326, 539-547.
[Simm 2005] Simm, A.M.; Loveridge, E.J.; Crosby, J.; Avison, M.B.; Walsh, T.R.; Bennett, P.M. Bulgecin A: a novel inhibitor of binuclear metallo-beta-lactamases (2005), Biochem. J., 387, 585-590.
[Villegas 2004] Villegas, M.V.; Correa, A.; Perez, F.; Miranda, M.C.; Zuluaga, T.; Quinn, J.P.; Quinn, J.P. Prevalence and characterization of extended-spectrum beta-lactamases in Klebsiella pneumoniae and Escherichia coli isolates from Colombian hospitals (2004), Diagn. Microbiol. Infect. Dis., 49, 217-222.
[Petrella 2006] Petrella, S.; Renard, M.; Ziental-Gelus, N.; Clermont, D.; Jarlier, V.; Sougakoff, W. Characterization of the chromosomal class A beta-lactamase CKO from Citrobacter koseri (2006), FEMS Microbiol. Lett., 254, 285-292.
[Sharma 2006] Sharma, S.; Mittal, S.; Mallik, S.; Virdi, J.S. Molecular characterization of beta-lactamase genes blaA and blaB of Yersinia enterocolitica biovar 1A (2006), FEMS Microbiol. Lett., 257, 319-327.
[Mammeri 2006] Mammeri, H.; Poirel, L.; Nazik, H.; Nordmann, P. Cloning and functional characterization of the ambler class C beta-lactamase of Yersinia ruckeri (2006), FEMS Microbiol. Lett., 257, 57-62.
[Ho 2005] Ho, P.L.; Shek, R.H.; Chow, K.H.; Duan, R.S.; Mak, G.C.; Lai, E.L.; Yam, W.C.; Tsang, K.W.; Lai, W.M. Detection and characterization of extended-spectrum beta-lactamases among bloodstream isolates of Enterobacter spp. in Hong Kong, 2000-2002 (2005), J. Antimicrob. Chemother., 55, 326-332.
[Poirel 2005b] Poirel, L.; Heritier, C.; Nordmann, P. Genetic and biochemical characterization of the chromosome-encoded class B beta-lactamases from Shewanella livingstonensis (SLB-1) and Shewanella frigidimarina (SFB-1) (2005), J. Antimicrob. Chemother., 55, 680-685.
[de la Prieta 2006] de la Prieta, M.C.; Francia, M.V.; Seoane, A.; Lobo, J.M. Characterization of defective beta-lactamase genes in Yersinia enterocolitica (2006), J. Antimicrob. Chemother., 58, 661-664.
[Girlich 2007] Girlich, D. ; Leclercq, R. ; Naas, T.; Nordmanni, P. Molecular and biochemical characterization of the chromosome-encoded class A beta-lactamase BCL-1 from Bacillus clausii (2007), Antimicrob. Agents Chemother., 51, 4009-4014.
[Doi 2008] Doi, Y.; Poirel, L.; Paterson, D.L.; Nordmann, P. Characterization of a naturally occurring class D beta-lactamase from Achromobacter xylosoxidans (2008), Antimicrob. Agents Chemother., 52, 1952-1956.
[Mittal 2007] Mittal, S.; Mallik, S.; Sharma, S.;Virdi, J.S. Characteristics of beta-lactamases and their genes (blaA and blaB) in Yersinia intermedia and Y. frederiksenii (2007), BMC Microbiol., 7, 25.
[Michaux 2008] Michaux, C.; Massant, J.; Kerff, F.; Frere, J.M.; Docquier, J.D.; Vandenberghe, I.; Samyn, B.; Pierrard, A.; Feller, G.; Charlier, P.; Van Beeumen, J.; Wouters, J. Crystal structure of a cold-adapted class C beta-lactamase (2008), FEBS J., 275, 1687-1697.
[Beceiro 2007] Beceiro, A.; Perez-Llarena, F.-J.; Perez, A.; Tomas, M.; Fernandez, A.; Mallo, S.; Villanueva, R.; Bou, G. Molecular characterization of the gene encoding a new AmpC beta-lactamase in Acinetobacter baylyi (2007), J. Antimicrob. Chemother., 59, 996-1000.
[Bedenic 2008] Bedenic, B.; Vranes, J.; Sviben, M.; Beader, N.; Kalenic, S. Postantibiotic and post-beta-lactamase inhibitor effect of carbapenems combined with EDTA against Pseudomonas aeruginosa strains producing VIM-metallo beta-lactamases (2008), Chemotherapy, 54, 188-193.
[Pena 2008] Pena, A.; Donato, A.M.; Alves, A.F.; Leitใo, R.; Cardoso, O.M. Detection of Pseudomonas aeruginosa producing metallo-beta-lactamase VIM-2 in a central hospital from Portugal (2008), Eur. J. Clin. Microbiol. Infect. Dis., 27, 1269-1271.
[Cardoso 2008] Cardoso, O.; Alves, A.F.; Leitao, R. Metallo-beta-lactamase VIM-2 in Pseudomonas aeruginosa isolates from a cystic fibrosis patient (2008), Int. J. Antimicrob. Agents, 31, 375-379.
[Miyajima 2008] Miyajima, Y.; Hiramatsu, K.; Mizukami, E.; Morinaga, R.; Ishii, H.; Shirai, R.; Kishi, K.; Tokimatsu, I.; Saikawa, T.; Kadota, J. In vitro and in vivo potency of polymyxin B against IMP-type metallo-beta-lactamase-producing Pseudomonas aeruginosa (2008), Int. J. Antimicrob. Agents, 32, 437-440.
[Yakupogullari 2008] Yakupogullari, Y.; Poirel, L.; Bernabeu, S.; Kizirgil, A.; Nordmann, P. Multidrug-resistant Pseudomonas aeruginosa isolate co-expressing extended-spectrum beta-lactamase PER-1 and metallo-beta-lactamase VIM-2 from Turkey (2008), J. Antimicrob. Chemother., 61, 221-222.
[Samuelsen 2008a] Samuelsen, O.; Buar๘, L.; Giske, C.G.; Simonsen, G.S.; Aasnaes, B.; Sundsfjord, A. Evaluation of phenotypic tests for the detection of metallo-beta-lactamase-producing Pseudomonas aeruginosa in a low prevalence country (2008), J. Antimicrob. Chemother., 61, 827-830.
[Dubois 2008] Dubois, V.; Arpin, C.; Dupart, V.; Scavelli, A.; Coulange, L.; Andr้, C.; Fischer, I.; Grobost, F.; Brochet, J.P.; Lagrange, I.; Dutilh, B.; Jullin, J.; Noury, P.; Larribet, G.; Quentin, C. Beta-lactam and aminoglycoside resistance rates and mechanisms among Pseudomonas aeruginosa in French general practice (community and private healthcare centres) (2008), J. Antimicrob. Chemother., 62, 316-323.
[Kim 2008] Kim, J.Y.; Park, Y.J.; Kwon, H.J.; Han, K.; Kang, M.W.; Woo, G.J. Occurrence and mechanisms of amikacin resistance and its association with beta-lactamases in Pseudomonas aeruginosa: a Korean nationwide study (2008), J. Antimicrob. Chemother., 62, 479-483.
[Picao 2008] Picao, R.C.; Andrade, S.S.; Nicoletti, A.G.; Campana, E.H.; Moraes, G.C.; Mendes, R.E.; Gales, A.C. Metallo-beta-Lactamase detection: comparative evaluation of double-disk synergy versus combined disk tests for IMP, GIM, SIM, SPM or VIM-producing isolates (2008), J. Clin. Microbiol., 46, 2028-2037.
[Cheng 2008] Cheng, X.; Wang, P.; Wang, Y.; Zhang, H.; Tao, C.; Yang, W.; Liu, M.; Jia, W. Identification and distribution of the clinical isolates of imipenem-resistant Pseudomonas aeruginosa carrying metallo-beta-lactamase and/or class 1 integron genes (2008), J. Huazhong Univ. Sci. Technol. Med. Sci., 28, 235-238.
[Tsuchimochi 2008] Tsuchimochi, N.; Takuma, T.; Shimono, N.; Nagasaki, Y.; Uchida, Y.; Harada, M. Antimicrobial susceptibility and molecular epidemiological analysis of clinical strains of Pseudomonas aeruginosa (2008), J. Infect. Chemother., 14, 99-104.
[David 2008] David, M.; Lemeland, J.F.; Boyer, S. Emergence of extended-spectrum beta-lactamases in Pseudomonas aeruginosa: about 24 cases at Rouen university hospital (2008), Pathol. Biol., 56, 429-434.
[Sevillano 2008] Sevillano, E.; Gallego, L.; Garcํa-Lobo, J.M. First detection of the OXA-40 carbapenemase in P. aeruginosa isolates, located on a plasmid also found in A. baumannii (2008), Pathol. Biol., 57, 493-495.
[Kim 2009] Kim, S.; Joo, S.; Yoon, S.; Kim, S.; Moon, J.; Ryu, Y.; Kim, K.K.; Kim, T.D. Purification, crystallization and preliminary crystallographic analysis of Est-Y29: a novel oligomeric beta-lactamase (2009), Acta Crystallogr. Sect. F, 65, 310-312.
[Hu 2008b] Hu, R.; Huang, K.; Wu, L.; Hsiao, Y.; Yang, T. Induction of L1 and L2 beta -lactamases of Stenotrophomonas maltophilia (2008), Antimicrob. Agents Chemother., 52, 1198-1200.
[Mammeri 2009] Mammeri, H.; Galleni, M.; Nordmann, P. Role of the Ser-287-Asn replacement in the hydrolysis spectrum extension of AmpC beta -lactamases in Escherichia coli (2009), Antimicrob. Agents Chemother., 53, 323-326.
[Pelto 2008] Pelto, R.B.; Pratt, R.F. Kinetics and mechanism of inhibition of a serine beta -lactamase by O-aryloxycarbonyl hydroxamates (2008), Biochemistry, 47, 12037-12046.
[Adediran 2008] Adediran, S.A.; Pratt, R.F. Inhibition of serine beta -lactamases by vanadate-catechol complexes (2008), Biochemistry, 47, 9467-9474.
[Wang 2008] Wang, Q.; Cheng, J.; Chen, Y.; Ye, Y.; Li, J.; Zhang, X. Characterization of a novel AmpC-type plasmid-mediated beta -lactamase from an Escherichia coli strain isolated in China (2008), Curr. Microbiol., 57, 558-563.
[Chen 2009] Chen, Y.; Cheng, J.; Wang, Q.; Ye, Y.; Li, J.; Zhang, X. ACT-3, a novel plasmid-encoded class C beta -lactamase in a Klebsiella pneumoniae isolate from China (2009), Int. J. Antimicrob. Agents, 33, 95-96.
[Perez-Llarena 2008] Perez-Llarena, F.J.; Cartelle, M.; Mallo, S.; Beceiro, A.; Perez, A.; Villanueva, R.; Romero, A.; Bonnet, R.; Bou, G. Structure-function studies of arginine at position 276 in CTX-M beta -lactamases (2008), J. Antimicrob. Chemother., 61, 792-797.
[Fenollar-Ferrer 2008] Fenollar-Ferrer, C.; Frau, J.; Donoso, J.; Munoz, F. Evolution of class C beta -lactamases: factors influencing their hydrolysis and recognition mechanisms (2008), Theor. Chem. Acc., 121, 209-218.
[Shimamura 2009] Shimamura, T.; Nitanai, Y.; Uchiyama, T.; Matsuzawa, H. Improvement of crystal quality by surface mutations of beta-lactamase Toho-1 (2009), Acta Crystallogr. Sect. F, 65, 379-382.
[De Luca 2010] De Luca, F.; Giraud-Morin, C.; Rossolini, G.M.; Docquier, J.D.; Fosse, T. Genetic and biochemical characterization of TRU-1, the endogenous class C beta-lactamase from Aeromonas enteropelogenes (2010), Antimicrob. Agents Chemother., 54, 1547-1554.
[Papp-Wallace 2010] Papp-Wallace, K.M.; Taracila, M.; Hornick, J.M.; Hujer, A.M.; Hujer, K.M.; Distler, A.M.; Endimiani, A.; Bonomo, R.A. Substrate selectivity and a novel role in inhibitor discrimination by residue 237 in the KPC-2 beta-lactamase (2010), Antimicrob. Agents Chemother., 54, 2867-2877.
[Bent 2010] Bent, Z.W.; Young, G.M. Contribution of BlaA and BlaB beta-lactamases to antibiotic susceptibility of Yersinia enterocolitica biovar 1B (2010), Antimicrob. Agents Chemother., 54, 4000-4002.
[Drawz 2009] Drawz, S.M.; Bethel, C.R.; Hujer, K.M.; Hurless, K.N.; Distler, A.M.; Caselli, E.; Prati, F.; Bonomo, R.A. The role of a second-shell residue in modifying substrate and inhibitor interactions in the SHV beta-lactamase: a study of ambler position Asn276 (2009), Biochemistry, 48, 4557-4566.
[Hanes 2009] Hanes, M.S.; Jude, K.M.; Berger, J.M.; Bonomo, R.A.; Handel, T.M. Structural and biochemical characterization of the interaction between KPC-2 beta-lactamase and beta-lactamase inhibitor protein (2009), Biochemistry, 48, 9185-9193.
[Tremblay 2010] Tremblay, L.W.; Fan, F.; Blanchard, J.S. Biochemical and structural characterization of Mycobacterium tuberculosis beta-lactamase with the carbapenems ertapenem and doripenem (2010), Biochemistry, 49, 3766-3773.
[Hiraiwa 2009] Hiraiwa, Y.; Morinaka, A.; Fukushima, T.; Kudo, T. Metallo-beta-lactamase inhibitory activity of phthalic acid derivatives (2009), Bioorg. Med. Chem. Lett., 19, 5162-5165.
[Brown 2009] Brown, N.G.; Shanker, S.; Prasad, B.V.; Palzkill, T. Structural and biochemical evidence that a TEM-1 beta-lactamase N170G active site mutant acts via substrate-assisted catalysis (2009), J. Biol. Chem., 284, 33703-33712.
[Wang 2009] Wang, J.; Palzkill, T.; Chow, D. Structural insight into the kinetics and DELTACp of interactions between TEM-1 beta-lactamase and beta-lactamase inhibitory protein (BLIP) (2009), J. Biol. Chem., 284, 595-609.
[Brown 2010] Brown, T.; Charlier, P.; Herman, R.; Schofield, C.J.; Sauvage, E. Structural basis for the interaction of lactivicins with serine beta-lactamases (2010), J. Med. Chem., 53, 5890-5894.
[Hu 2009b] Hu, R.M.; Chiang, K.H.; Chang, Y.C.; Yang, T.C. Characterization of the charge variants of L2 beta-lactamase in Stenotrophomonas maltophilia (2009), J. Med. Microbiol., 58, 318-321.
[De Wals 2009] De Wals, P.Y.; Doucet, N.; Pelletier, J.N. High tolerance to simultaneous active-site mutations in TEM-1 beta-lactamase: Distinct mutational paths provide more generalized beta-lactam recognition (2009), Protein Sci., 18, 147-160.
[Santella 2011] Santella, G.; Docquier, J.D.; Gutkind, G.; Rossolini, G.M.; Radice, M. Purification and biochemical characterization of IMP-13 metallo-beta-lactamase (2011), Antimicrob. Agents Chemother., 55, 399-401.
[Pelto 2010] Pelto, R.B.; Pratt, R.F. Serendipitous discovery of alpha-hydroxyalkyl esters as beta-lactamase substrates (2010), Biochemistry, 49, 10496-10506.
[Tan 2010] Tan, Q.; Ogawa, A.M.; Painter, R.E.; Park, Y.W.; Young, K.; DiNinno, F.P. 4,7-Dichloro benzothien-2-yl sulfonylaminomethyl boronic acid: first boronic acid-derived beta-lactamase inhibitor with class A, C, and D activity (2010), Bioorg. Med. Chem. Lett., 20, 2622-2624.
[Adediran 2010] Adediran, S.; Cabaret, D.; Lohier, J.; Wakselman, M.; Pratt, R. Substituted aryl malonamates as new serine beta-lactamase substrates: structure-activity studies (2010), Bioorg. Med. Chem., 18, 282-291.
[Eidam 2010] Eidam, O.; Romagnoli, C.; Caselli, E.; Babaoglu, K.; Pohlhaus, D.T.; Karpiak, J.; Bonnet, R.; Shoichet, B.K.; Prati, F. Design, synthesis, crystal structures, and antimicrobial activity of sulfonamide boronic acids as beta-lactamase inhibitors (2010), J. Med. Chem., 53, 7852-7863.
[Guntas 2012] Guntas, G.; Kanwar, M.; Ostermeier, M. Circular permutation in the omega-loop of TEM-1 beta-lactamase results in improved activity and altered substrate specificity (2012), PLoS ONE, 7, e35998.
[Ke 2012] Ke, W.; Laurent, A.H.; Armstrong, M.D.; Chen, Y.; Smith, W.E.; Liang, J.; Wright, C.M.; Ostermeier, M.; van den Akker, F. Structure of an engineered beta-lactamase maltose binding protein fusion protein: insights into heterotropic allosteric regulation (2012), PLoS ONE, 7, e39168.
[Hanes 2011] Hanes, M.; Reynolds, K.; Mcnamara, C.; Ghosh, P.; Bonomo, R.; Kirsch, J.; Handel, T. Specificity and cooperativity at beta-lactamase position 104 in TEM-1/BLIP and SHV-1/BLIP interactions (2011), Proteins Struct. Funct. Bioinform., 79, 1267-1276.
[Wachino 2012] Wachino, J.; Yamaguchi, Y.; Mori, S.; Yamagata, Y.; Arakawa, Y.; Shibayama, K. Crystallization and preliminary X-ray analysis of the subclass B3 metallo-beta-lactamase SMB-1 that confers carbapenem resistance (2012), Acta Crystallogr. Sect. F, 68, 343-346.
[Ruggiero 2014] Ruggiero, M.; Kerff, F.; Herman, R.; Sapunaric, F.; Galleni, M.; Gutkind, G.; Charlier, P.; Sauvage, E.; Power, P. Crystal structure of the extended-spectrum beta-lactamase PER-2 and insights into the role of specific residues in the interaction with beta-lactams and beta-lactamase inhibitors (2014), Antimicrob. Agents Chemother., 58, 5994-6002.
[Xu 2012] Xu, H.; Hazra, S.; Blanchard, J.S. NXL104 irreversibly inhibits the beta-lactamase from Mycobacterium tuberculosis (2012), Biochemistry, 51, 4551-4557.
[Papp-Wallace 2014] Papp-Wallace, K.M.; Mallo, S.; Bethel, C.R.; Taracila, M.A.; Hujer, A.M.; Fernandez, A.; Gatta, J.A.; Smith, K.M.; Xu, Y.; Page, M.G.; Desarbre, E.; Bou, G.; Bonomo, R.A. A kinetic analysis of the inhibition of FOX-4 beta-lactamase, a plasmid-mediated AmpC cephalosporinase, by monocyclic beta-lactams and carbapenems (2014), J. Antimicrob. Chemother., 69, 682-690.
[Makena 2015] Makena, A.; Brem, J.; Pfeffer, I.; Geffen, R.E.; Wilkins, S.E.; Tarhonskaya, H.; Flashman, E.; Phee, L.M.; Wareham, D.W.; Schofield, C.J. Biochemical characterization of New Delhi metallo-beta-lactamase variants reveals differences in protein stability (2015), J. Antimicrob. Chemother., 70, 463-469.
[Cha 2016] Cha, S.S.; An, Y.J. Crystal structure of EstSRT1, a family VIII carboxylesterase displaying hydrolytic activity toward oxyimino cephalosporins (2016), Biochem. Biophys. Res. Commun., 478, 818-824 .
[Kusada 2017] Kusada, H.; Tamaki, H.; Kamagata, Y.; Hanada, S.; Kimura, N. A novel quorum-quenching N-acylhomoserine lactone acylase from Acidovorax sp. strain MR-S7 mediates antibiotic resistance (2017), Appl. Environ. Microbiol., 83, e00080-17 .
[Rezai 2015] Rezai, M.S.; Salehifar, E.; Rafiei, A.; Langaee, T.; Rafati, M.; Shafahi, K.; Eslami, G. Characterization of multidrug resistant extended-spectrum beta-lactamase-producing Escherichia coli among uropathogens of pediatrics in north of Iran (2015), BioMed Res. Int., 2015, 309478 .
[White 2019] White, D.S.; Choy, C.J.; Moural, T.W.; Martin, S.E.; Wang, J.; Gargaro, S.; Kang, C.; Berkman, C.E. Bis(benzoyl) phosphate inactivators of beta-lactamase C from Mtb (2019), Bioorg. Med. Chem. Lett., 29, 2116-2118 .
[Kumar 2018] Kumar, G.; Biswal, S.; Nathan, S.; Ghosh, A.S. Glutamate residues at positions 162 and 164 influence the beta-lactamase activity of SHV-14 obtained from Klebsiella pneumoniae (2018), FEMS Microbiol. Lett., 365, fnx259 .
[Kumar 2019] Kumar, G.; Issa, B.; Biswal, S.; Jain, D.; Bhattacharjee, A.; Ghosh, A.S. Glutamic acid at position 152 and serine at position 191 are the key residues required for the metallo-beta-lactamase activity of NDM-7 (2019), Int. J. Antimicrob. Agents, 55, 105824 .
[Banerjee 2019] Banerjee, A.; Bardhan, R.; Chowdhury, M.; Joardar, S.N.; Isore, D.P.; Batabyal, K.; Dey, S.; Sar, T.K.; Bandyopadhyay, S.; Dutta, T.K.; Samanta, I. Characterization of beta-lactamase and biofilm producing Enterobacteriaceae isolated from organized and backyard farm ducks (2019), Lett. Appl. Microbiol., 69, 110-115 .
[Porres-Osante 2015] Porres-Osante, N.; Saenz, Y.; Somalo, S.; Torres, C. Characterization of beta-lactamases in faecal Enterobacteriaceae recovered from healthy humans in Spain focusing on AmpC polymorphisms (2015), Microb. Ecol., 70, 132-140 .
[Lee 2016] Lee, D.; Das, S.; Dawson, N.L.; Dobrijevic, D.; Ward, J.; Orengo, C. Novel computational protocols for functionally classifying and characterising serine beta-lactamases (2016), PLoS Comput. Biol., 12, e1004926 .